Organism: Homo sapiens
Source: UniProt family, family

Members (5):
1. FOLR1, FOLR2, FOLR3, IZUMO1R, RTBDN

Category: Folate receptor